Plant Hormones in the Interaction of Colletotrichum Species with Their Host Plants
The Role of Plant Hormones in the Interaction of Colletotrichum Species with Their Host Plants. Thomas Svoboda, et al. Int J Mol Sci. 2021 Nov;22(22):12454. PMC8620030, F3

Tryptophan derived auxin biosynthetic pathway in plants (YUC (green)) and proposed pathways in Colletotrichum spp. (IAM (violet), IPA (black)).
